moxonidine
Mus musculus, Comparative Toxicogenomics Database, MeSH C043482

Moxonidine results in increased activity of protein:
- Taar1 (PMID 19725810)

Interactions in context:
- [moxonidine results in increased activity of TAAR1 protein] which results in increased abundance of Cyclic AMP (PMID 19725810)
